L-seryl-[protein] + UTP = O-(5'-uridylyl)-L-seryl-[protein] + diphosphate
Rhea reaction RHEA:64604

Left side:
- L-seryl-[protein]: GENERIC:9863; reactive part L-serine residue (CHEBI:29999)
- UTP [UTP(4−)]: CHEBI:46398; formula C9H11N2O15P3, charge -4; SMILES O=c1ccn([C@@H]2O[C@H](COP(=O)([O-])OP(=O)([O-])OP(=O)([O-])[O-])[C@@H](O)[C@H]2O)c(=O)[nH]1
Right side:
- O-(5'-uridylyl)-L-seryl-[protein]: GENERIC:16635; reactive part uridylyl-L-serine residue (CHEBI:156051)
- diphosphate [diphosphate(3−)]: CHEBI:33019; formula HO7P2, charge -3; SMILES O=P([O-])([O-])OP(=O)([O-])O
Reaction SMILES (left to right): *N[C@@H](CO)C(*)=O.O=C1C=CN([C@@H]2O[C@H](COP(=O)([O-])OP(=O)([O-])OP(=O)([O-])[O-])[C@@H](O)[C@H]2O)C(=O)N1>>*N[C@@H](COP(=O)([O-])OC[C@H]1O[C@@H](N2C=CC(=O)NC2=O)[C@H](O)[C@@H]1O)C(*)=O.O=P([O-])([O-])OP(=O)([O-])O
Status: approved, chemically balanced.

Enzymes curated in Swiss-Prot (255 proteins, 254 organisms):
- Escherichia coli (strain K12): selO, Protein nucleotidyltransferase SelO (P77649; physiological direction left-to-right; experimental; PMID:35532215)
- Salmonella typhimurium (strain LT2 / SGSC1412 / ATCC 700720): ydiU, Protein nucleotidyltransferase YdiU (Q8ZPS5; physiological direction left-to-right; experimental; PMID:35532215)
- Xanthomonas campestris pv. campestris (strain 8004): ydiU, Protein nucleotidyltransferase YdiU (Q4UVM9; by sequence model); xopAC, Uridine 5'-monophosphate transferase (Q4UWF4; experimental; PMID:22504181, PMID:26355215)
- Aeromonas hydrophila subsp. hydrophila (strain ATCC 7966 / DSM 30187 / BCRC 13018 / CCUG 14551 / JCM 1027 / KCTC 2358 / NCIMB 9240 / NCTC 8049): ydiU, Protein nucleotidyltransferase YdiU (A0KQK0; by sequence model)
- Aeromonas salmonicida (strain A449): ydiU, Protein nucleotidyltransferase YdiU (A4SHK8; by sequence model)
- Agrobacterium fabrum (strain C58 / ATCC 33970) (Agrobacterium tumefaciens (strain C58)): ydiU, Protein nucleotidyltransferase YdiU (Q8UGU0; by sequence model)
- Albidiferax ferrireducens (strain ATCC BAA-621 / DSM 15236 / T118) (Rhodoferax ferrireducens): ydiU, Protein nucleotidyltransferase YdiU (Q21VU1; by sequence model)
- Alcanivorax borkumensis (strain ATCC 700651 / DSM 11573 / NCIMB 13689 / SK2): ydiU, Protein nucleotidyltransferase YdiU (Q0VLS6; by sequence model)
- Aliivibrio fischeri (strain ATCC 700601 / ES114) (Vibrio fischeri): ydiU, Protein nucleotidyltransferase YdiU (Q5E3Y2; by sequence model)
- Aliivibrio fischeri (strain MJ11) (Vibrio fischeri): ydiU, Protein nucleotidyltransferase YdiU (B5FG68; by sequence model)
- Aliivibrio salmonicida (strain LFI1238) (Vibrio salmonicida (strain LFI1238)): ydiU, Protein nucleotidyltransferase YdiU (B6EIM5; by sequence model)
- Alkalilimnicola ehrlichii (strain ATCC BAA-1101 / DSM 17681 / MLHE-1): ydiU, Protein nucleotidyltransferase YdiU (Q0A9T9; by sequence model)
- Alkaliphilus metalliredigens (strain QYMF): ydiU, Protein nucleotidyltransferase YdiU (A6TPX1; by sequence model)
- Anoxybacillus flavithermus (strain DSM 21510 / WK1): ydiU, Protein nucleotidyltransferase YdiU (B7GIH1; by sequence model)
- Aromatoleum aromaticum (strain DSM 19018 / LMG 30748 / EbN1) (Azoarcus sp. (strain EbN1)): ydiU, Protein nucleotidyltransferase YdiU (Q5NYD9; by sequence model)
- Azoarcus olearius: ydiU, Protein nucleotidyltransferase YdiU (A1K5T6; by sequence model)
- Azotobacter vinelandii (strain DJ / ATCC BAA-1303): ydiU, Protein nucleotidyltransferase YdiU (C1DHP3; by sequence model)
- Bacillus anthracis: ydiU, Protein nucleotidyltransferase YdiU (Q81YI0; by sequence model)
- Bacillus anthracis (strain A0248): ydiU, Protein nucleotidyltransferase YdiU (C3P3V9; by sequence model)
- Bacillus anthracis (strain CDC 684 / NRRL 3495): ydiU, Protein nucleotidyltransferase YdiU (C3LAB5; by sequence model)
- Bacillus cereus (strain 03BB102): ydiU, Protein nucleotidyltransferase YdiU (C1EME8; by sequence model)
- Bacillus cereus (strain AH187): ydiU, Protein nucleotidyltransferase YdiU (B7HZ82; by sequence model)
- Bacillus cereus (strain AH820): ydiU, Protein nucleotidyltransferase YdiU (B7JH71; by sequence model)
- Bacillus cereus (strain ATCC 10987 / NRS 248): ydiU, Protein nucleotidyltransferase YdiU (Q733Y5; by sequence model)
- Bacillus cereus (strain ATCC 14579 / DSM 31 / CCUG 7414 / JCM 2152 / NBRC 15305 / NCIMB 9373 / NCTC 2599 / NRRL B-3711): ydiU, Protein nucleotidyltransferase YdiU (Q813A5; by sequence model)
- Bacillus cereus (strain B4264): ydiU, Protein nucleotidyltransferase YdiU (B7H8P4; by sequence model)
- Bacillus cereus (strain G9842): ydiU, Protein nucleotidyltransferase YdiU (B7IQN3; by sequence model)
- Bacillus cereus (strain Q1): ydiU, Protein nucleotidyltransferase YdiU (B9ITN8; by sequence model)
- Bacillus cereus (strain ZK / E33L): ydiU, Protein nucleotidyltransferase YdiU (Q637V9; by sequence model)
- Bacillus cytotoxicus (strain DSM 22905 / CIP 110041 / 391-98 / NVH 391-98): ydiU, Protein nucleotidyltransferase YdiU (A7GQQ6; by sequence model)
- Bacillus mycoides (strain KBAB4) (Bacillus weihenstephanensis): ydiU, Protein nucleotidyltransferase YdiU (A9VNN2; by sequence model)
- Bacillus thuringiensis (strain Al Hakam): ydiU, Protein nucleotidyltransferase YdiU (A0RGR8; by sequence model)
- Bacillus thuringiensis subsp. konkukian (strain 97-27): ydiU, Protein nucleotidyltransferase YdiU (Q6HFT0; by sequence model)
- Bordetella avium (strain 197N): ydiU, Protein nucleotidyltransferase YdiU (Q2KYJ8; by sequence model)
- Bordetella bronchiseptica (strain ATCC BAA-588 / NCTC 13252 / RB50) (Alcaligenes bronchisepticus): ydiU, Protein nucleotidyltransferase YdiU (Q7WKJ9; by sequence model)
- Bordetella parapertussis (strain 12822 / ATCC BAA-587 / NCTC 13253): ydiU, Protein nucleotidyltransferase YdiU (Q7W954; by sequence model)
- Bordetella pertussis (strain Tohama I / ATCC BAA-589 / NCTC 13251): ydiU, Protein nucleotidyltransferase YdiU (Q7VZ47; by sequence model)
- Bordetella petrii (strain ATCC BAA-461 / DSM 12804 / CCUG 43448 / CIP 107267 / Se-1111R): ydiU, Protein nucleotidyltransferase YdiU (A9IT50; by sequence model)
- Bradyrhizobium diazoefficiens (strain JCM 10833 / BCRC 13528 / IAM 13628 / NBRC 14792 / USDA 110): ydiU, Protein nucleotidyltransferase YdiU (Q89MQ0; by sequence model)
- Bradyrhizobium sp. (strain BTAi1 / ATCC BAA-1182): ydiU, Protein nucleotidyltransferase YdiU (A5EIE5; by sequence model)
- Bradyrhizobium sp. (strain ORS 278): ydiU, Protein nucleotidyltransferase YdiU (A4YTC3; by sequence model)
- Brevibacillus brevis (strain 47 / JCM 6285 / NBRC 100599): ydiU, Protein nucleotidyltransferase YdiU (C0ZD92; by sequence model)
- Burkholderia ambifaria (strain ATCC BAA-244 / DSM 16087 / CCUG 44356 / LMG 19182 / AMMD) (Burkholderia cepacia (strain AMMD)): ydiU, Protein nucleotidyltransferase YdiU (Q0BEH1; by sequence model)
- Burkholderia ambifaria (strain MC40-6): ydiU, Protein nucleotidyltransferase YdiU (B1YRN5; by sequence model)
- Burkholderia cenocepacia (strain ATCC BAA-245 / DSM 16553 / LMG 16656 / NCTC 13227 / J2315 / CF5610) (Burkholderia cepacia (strain J2315)): ydiU, Protein nucleotidyltransferase YdiU (B4EBK8; by sequence model)
- Burkholderia cenocepacia (strain HI2424): ydiU, Protein nucleotidyltransferase YdiU (A0K832; by sequence model)
- Burkholderia lata (strain ATCC 17760 / DSM 23089 / LMG 22485 / NCIMB 9086 / R18194 / 383): ydiU, Protein nucleotidyltransferase YdiU (Q39FG3; by sequence model)
- Burkholderia mallei (strain ATCC 23344): ydiU, Protein nucleotidyltransferase YdiU (Q62JM7; by sequence model)
- Burkholderia mallei (strain NCTC 10229): ydiU, Protein nucleotidyltransferase YdiU (A2SBI7; by sequence model)
- Burkholderia multivorans (strain ATCC 17616 / 249): ydiU, Protein nucleotidyltransferase YdiU (A9AJS7; by sequence model)
- Burkholderia orbicola (strain AU 1054): ydiU, Protein nucleotidyltransferase YdiU (Q1BH70; by sequence model)
- Burkholderia orbicola (strain MC0-3): ydiU, Protein nucleotidyltransferase YdiU (B1JTT5; by sequence model)
- Burkholderia pseudomallei (strain 1106a): ydiU, Protein nucleotidyltransferase YdiU (A3NW79; by sequence model)
- Burkholderia pseudomallei (strain 1710b): ydiU, Protein nucleotidyltransferase YdiU (Q3JRF1; by sequence model)
- Burkholderia pseudomallei (strain K96243): ydiU, Protein nucleotidyltransferase YdiU (Q63V22; by sequence model)
- Burkholderia thailandensis (strain ATCC 700388 / DSM 13276 / CCUG 48851 / CIP 106301 / E264): ydiU, Protein nucleotidyltransferase YdiU (Q2SWN8; by sequence model)
- Burkholderia vietnamiensis (strain G4 / LMG 22486) (Burkholderia cepacia (strain R1808)): ydiU, Protein nucleotidyltransferase YdiU (A4JEZ0; by sequence model)
- Cereibacter sphaeroides (strain ATCC 17023 / DSM 158 / JCM 6121 / CCUG 31486 / LMG 2827 / NBRC 12203 / NCIMB 8253 / ATH 2.4.1.) (Rhodobacter sphaeroides): ydiU, Protein nucleotidyltransferase YdiU (Q3J3V1; by sequence model)
- Cereibacter sphaeroides (strain ATCC 17025 / ATH 2.4.3) (Rhodobacter sphaeroides): ydiU, Protein nucleotidyltransferase YdiU (A4WTS8; by sequence model)
- Cereibacter sphaeroides (strain ATCC 17029 / ATH 2.4.9) (Rhodobacter sphaeroides): ydiU, Protein nucleotidyltransferase YdiU (A3PII0; by sequence model)
- Cereibacter sphaeroides (strain KD131 / KCTC 12085) (Rhodobacter sphaeroides): ydiU, Protein nucleotidyltransferase YdiU (B9KQ40; by sequence model)
- Chromobacterium violaceum (strain ATCC 12472 / DSM 30191 / JCM 1249 / CCUG 213 / NBRC 12614 / NCIMB 9131 / NCTC 9757 / MK): ydiU, Protein nucleotidyltransferase YdiU (Q7NX94; by sequence model)
- Chromohalobacter israelensis (strain ATCC BAA-138 / DSM 3043 / CIP 106854 / NCIMB 13768 / 1H11) (Chromohalobacter salexigens): ydiU, Protein nucleotidyltransferase YdiU (Q1QUL6; by sequence model)
- Clostridium beijerinckii (strain ATCC 51743 / NCIMB 8052) (Clostridium acetobutylicum): ydiU, Protein nucleotidyltransferase YdiU (A6LWD4; by sequence model)
- Clostridium botulinum (strain 657 / Type Ba4): ydiU, Protein nucleotidyltransferase YdiU (C3KTA3; by sequence model)
- Clostridium botulinum (strain ATCC 19397 / Type A): ydiU, Protein nucleotidyltransferase YdiU (A7FT79; by sequence model)
- Clostridium botulinum (strain Alaska E43 / Type E3): ydiU, Protein nucleotidyltransferase YdiU (B2V536; by sequence model)
- Clostridium botulinum (strain Eklund 17B / Type B): ydiU, Protein nucleotidyltransferase YdiU (B2TJM9; by sequence model)
- Clostridium botulinum (strain Hall / ATCC 3502 / NCTC 13319 / Type A): ydiU, Protein nucleotidyltransferase YdiU (A5I133; by sequence model)
- Clostridium botulinum (strain Kyoto / Type A2): ydiU, Protein nucleotidyltransferase YdiU (C1FKS1; by sequence model)
- Clostridium botulinum (strain Langeland / NCTC 10281 / Type F): ydiU, Protein nucleotidyltransferase YdiU (A7GCN5; by sequence model)
- Clostridium botulinum (strain Loch Maree / Type A3): ydiU, Protein nucleotidyltransferase YdiU (B1KZF5; by sequence model)
- Clostridium botulinum (strain Okra / Type B1): ydiU, Protein nucleotidyltransferase YdiU (B1IJ78; by sequence model)
- Clostridium perfringens (strain 13 / Type A): ydiU, Protein nucleotidyltransferase YdiU (Q06373; by sequence model)
- Clostridium perfringens (strain ATCC 13124 / DSM 756 / JCM 1290 / NCIMB 6125 / NCTC 8237 / Type A): ydiU, Protein nucleotidyltransferase YdiU (Q0TV32; by sequence model)
- Clostridium perfringens (strain SM101 / Type A): ydiU, Protein nucleotidyltransferase YdiU (Q0SWV5; by sequence model)
- Colwellia psychrerythraea (strain 34H / ATCC BAA-681) (Vibrio psychroerythus): ydiU, Protein nucleotidyltransferase YdiU (Q47WD4; by sequence model)
- Corynebacterium efficiens (strain DSM 44549 / YS-314 / AJ 12310 / JCM 11189 / NBRC 100395): ydiU, Protein nucleotidyltransferase YdiU (Q8FP92; by sequence model)
- Corynebacterium glutamicum (strain ATCC 13032 / DSM 20300 / JCM 1318 / BCRC 11384 / CCUG 27702 / LMG 3730 / NBRC 12168 / NCIMB 10025 / NRRL B-2784 / 534): ydiU, Protein nucleotidyltransferase YdiU (Q8NP26; by sequence model)
- Corynebacterium glutamicum (strain R): ydiU, Protein nucleotidyltransferase YdiU (A4QF06; by sequence model)
- Cronobacter sakazakii (strain ATCC BAA-894) (Enterobacter sakazakii): ydiU, Protein nucleotidyltransferase YdiU (A7MNZ6; by sequence model)
- Cupriavidus metallidurans (strain ATCC 43123 / DSM 2839 / NBRC 102507 / CH34) (Ralstonia metallidurans): ydiU, Protein nucleotidyltransferase YdiU (Q1LM83; by sequence model)
- Cupriavidus pinatubonensis (strain JMP 134 / LMG 1197) (Cupriavidus necator (strain JMP 134)): ydiU, Protein nucleotidyltransferase YdiU (Q472B7; by sequence model)
- Cytophaga hutchinsonii (strain ATCC 33406 / DSM 1761 / CIP 103989 / NBRC 15051 / NCIMB 9469 / D465): ydiU, Protein nucleotidyltransferase YdiU (Q11T54; by sequence model)
- Dechloromonas aromatica (strain RCB): ydiU, Protein nucleotidyltransferase YdiU (Q478G7; by sequence model)
- Desulfotalea psychrophila (strain LSv54 / DSM 12343): ydiU, Protein nucleotidyltransferase YdiU (Q6AIT0; by sequence model)
- Dinoroseobacter shibae (strain DSM 16493 / NCIMB 14021 / DFL 12): ydiU, Protein nucleotidyltransferase YdiU (A8LHV2; by sequence model)
- Ectopseudomonas mendocina (strain ymp) (Pseudomonas mendocina): ydiU, Protein nucleotidyltransferase YdiU (A4XPR2; by sequence model)
- Enterobacter sp. (strain 638): ydiU, Protein nucleotidyltransferase YdiU (A4W9N5; by sequence model)
- Erwinia tasmaniensis (strain DSM 17950 / CFBP 7177 / CIP 109463 / NCPPB 4357 / Et1/99): ydiU, Protein nucleotidyltransferase YdiU (B2VEL5; by sequence model)
- Escherichia coli (strain 55989 / EAEC): ydiU, Protein nucleotidyltransferase YdiU (B7L6H9; by sequence model)
- Escherichia coli (strain ATCC 8739 / DSM 1576 / NBRC 3972 / NCIMB 8545 / WDCM 00012 / Crooks): ydiU, Protein nucleotidyltransferase YdiU (B1IQ50; by sequence model)
- Escherichia coli (strain K12 / DH10B): ydiU, Protein nucleotidyltransferase YdiU (B1XG13; by sequence model)
- Escherichia coli (strain K12 / MC4100 / BW2952): ydiU, Protein nucleotidyltransferase YdiU (C4ZYG8; by sequence model)
- Escherichia coli (strain SE11): ydiU, Protein nucleotidyltransferase YdiU (B6I8R1; by sequence model)
- Escherichia coli (strain SMS-3-5 / SECEC): ydiU, Protein nucleotidyltransferase YdiU (B1LE24; by sequence model)
- Escherichia coli (strain UTI89 / UPEC): ydiU, Protein nucleotidyltransferase YdiU (Q1RB89; by sequence model)
- Escherichia coli O127:H6 (strain E2348/69 / EPEC): ydiU, Protein nucleotidyltransferase YdiU (B7US45; by sequence model)
- Escherichia coli O139:H28 (strain E24377A / ETEC): ydiU, Protein nucleotidyltransferase YdiU (A7ZMH3; by sequence model)
- Escherichia coli O157:H7: ydiU, Protein nucleotidyltransferase YdiU (Q8X5W3; by sequence model)
- Escherichia coli O157:H7 (strain EC4115 / EHEC): ydiU, Protein nucleotidyltransferase YdiU (B5YPZ4; by sequence model)
- Escherichia coli O17:K52:H18 (strain UMN026 / ExPEC): ydiU, Protein nucleotidyltransferase YdiU (B7N544; by sequence model)
- Escherichia coli O1:K1 / APEC: ydiU, Protein nucleotidyltransferase YdiU (A1ABP2; by sequence model)
- Escherichia coli O45:K1 (strain S88 / ExPEC): ydiU, Protein nucleotidyltransferase YdiU (B7MAR7; by sequence model)
- Escherichia coli O6:H1 (strain CFT073 / ATCC 700928 / UPEC): ydiU, Protein nucleotidyltransferase YdiU (Q8FH30; by sequence model)
- Escherichia coli O6:K15:H31 (strain 536 / UPEC): ydiU, Protein nucleotidyltransferase YdiU (Q0THC2; by sequence model)
- Escherichia coli O7:K1 (strain IAI39 / ExPEC): ydiU, Protein nucleotidyltransferase YdiU (B7NTS5; by sequence model)
- Escherichia coli O81 (strain ED1a): ydiU, Protein nucleotidyltransferase YdiU (B7MVI5; by sequence model)
- Escherichia coli O9:H4 (strain HS): ydiU, Protein nucleotidyltransferase YdiU (A8A0P8; by sequence model)
- Escherichia fergusonii (strain ATCC 35469 / DSM 13698 / CCUG 18766 / IAM 14443 / JCM 21226 / LMG 7866 / NBRC 102419 / NCTC 12128 / CDC 0568-73): ydiU, Protein nucleotidyltransferase YdiU (B7LQ82; by sequence model)
- Exiguobacterium sp. (strain ATCC BAA-1283 / AT1b): ydiU, Protein nucleotidyltransferase YdiU (C4L4K4; by sequence model)
- Flavobacterium johnsoniae (strain ATCC 17061 / DSM 2064 / JCM 8514 / BCRC 14874 / CCUG 350202 / NBRC 14942 / NCIMB 11054 / UW101) (Cytophaga johnsonae): ydiU, Protein nucleotidyltransferase YdiU (A5FG48; by sequence model)
- Gemmatimonas aurantiaca (strain DSM 14586 / JCM 11422 / NBRC 100505 / T-27): ydiU, Protein nucleotidyltransferase YdiU (C1AED7; by sequence model)
- Geobacillus kaustophilus (strain HTA426): ydiU, Protein nucleotidyltransferase YdiU (Q5L2V9; by sequence model)
- Gloeobacter violaceus (strain ATCC 29082 / PCC 7421): ydiU, Protein nucleotidyltransferase YdiU (Q7NN18; by sequence model)
- Hahella chejuensis (strain KCTC 2396): ydiU, Protein nucleotidyltransferase YdiU (Q2SAE6; by sequence model)
- Halalkalibacterium halodurans (strain ATCC BAA-125 / DSM 18197 / FERM 7344 / JCM 9153 / C-125) (Bacillus halodurans): ydiU, Protein nucleotidyltransferase YdiU (Q9K5Z6; by sequence model)
- Herminiimonas arsenicoxydans: ydiU, Protein nucleotidyltransferase YdiU (A4G5V4; by sequence model)
- Hydrogenovibrio crunogenus (strain DSM 25203 / XCL-2) (Thiomicrospira crunogena): ydiU, Protein nucleotidyltransferase YdiU (Q31E14; by sequence model)
- Jannaschia sp. (strain CCS1): ydiU, Protein nucleotidyltransferase YdiU (Q28RE3; by sequence model)
- Klebsiella pneumoniae subsp. pneumoniae (strain ATCC 700721 / MGH 78578): ydiU, Protein nucleotidyltransferase YdiU (A6TAH1; by sequence model)
- Klebsiella variicola (strain 342) (Klebsiella pneumoniae): ydiU, Protein nucleotidyltransferase YdiU (B5XQE2; by sequence model)
- Lachnoclostridium phytofermentans (strain ATCC 700394 / DSM 18823 / ISDg) (Clostridium phytofermentans): ydiU, Protein nucleotidyltransferase YdiU (A9KM34; by sequence model)
- Maridesulfovibrio salexigens (strain ATCC 14822 / DSM 2638 / NCIMB 8403 / VKM B-1763) (Desulfovibrio salexigens): ydiU, Protein nucleotidyltransferase YdiU (C6C1K6; by sequence model)
- Marinomonas sp. (strain MWYL1): ydiU, Protein nucleotidyltransferase YdiU (A6VX63; by sequence model)
- Methylobacillus flagellatus (strain ATCC 51484 / DSM 6875 / VKM B-1610 / KT): ydiU, Protein nucleotidyltransferase YdiU (Q1H0D2; by sequence model)
- Methylococcus capsulatus (strain ATCC 33009 / NCIMB 11132 / Bath): ydiU, Protein nucleotidyltransferase YdiU (Q60B95; by sequence model)
- Methylorubrum extorquens (strain CM4 / NCIMB 13688) (Methylobacterium extorquens): ydiU, Protein nucleotidyltransferase YdiU (B7KWN1; by sequence model)
- Methylorubrum extorquens (strain PA1) (Methylobacterium extorquens): ydiU, Protein nucleotidyltransferase YdiU (A9W9J2; by sequence model)
- Methylorubrum populi (strain ATCC BAA-705 / NCIMB 13946 / BJ001) (Methylobacterium populi): ydiU, Protein nucleotidyltransferase YdiU (B1ZBT6; by sequence model)
- Moritella marina (Vibrio marinus): ydiU, Protein nucleotidyltransferase YdiU (Q9RA11; by sequence model)
- Mycobacterium sp. (strain JLS): ydiU, Protein nucleotidyltransferase YdiU (A3Q868; by sequence model)
- Mycobacterium sp. (strain KMS): ydiU, Protein nucleotidyltransferase YdiU (A1UNS0; by sequence model)
- Mycobacterium sp. (strain MCS): ydiU, Protein nucleotidyltransferase YdiU (Q1B1D0; by sequence model)
- Mycolicibacterium paratuberculosis (strain ATCC BAA-968 / K-10) (Mycobacterium paratuberculosis): ydiU, Protein nucleotidyltransferase YdiU (Q73V62; by sequence model)
- Mycolicibacterium smegmatis (strain ATCC 700084 / mc(2)155) (Mycobacterium smegmatis): ydiU, Protein nucleotidyltransferase YdiU (A0QV47; by sequence model)
- Myxococcus xanthus (strain DK1622): ydiU, Protein nucleotidyltransferase YdiU (Q1DDZ9; by sequence model)
- Nitrobacter hamburgensis (strain DSM 10229 / NCIMB 13809 / X14): ydiU, Protein nucleotidyltransferase YdiU (Q1QJ74; by sequence model)
- Nitrobacter winogradskyi (strain ATCC 25391 / DSM 10237 / CIP 104748 / NCIMB 11846 / Nb-255): ydiU, Protein nucleotidyltransferase YdiU (Q3SU34; by sequence model)
- Nitrosococcus oceani (strain ATCC 19707 / BCRC 17464 / JCM 30415 / NCIMB 11848 / C-107): ydiU, Protein nucleotidyltransferase YdiU (Q3JD89; by sequence model)
- Nitrosospira multiformis (strain ATCC 25196 / NCIMB 11849 / C 71): ydiU, Protein nucleotidyltransferase YdiU (Q2Y8V8; by sequence model)
- Nostoc punctiforme (strain ATCC 29133 / PCC 73102): ydiU, Protein nucleotidyltransferase YdiU (B2J918; by sequence model)
- Nostoc sp. (strain PCC 7120 / SAG 25.82 / UTEX 2576): ydiU, Protein nucleotidyltransferase YdiU (Q8YT50; by sequence model)
- Paenarthrobacter aurescens (strain TC1): ydiU, Protein nucleotidyltransferase YdiU (A1R9J0; by sequence model)
- Paraburkholderia phytofirmans (strain DSM 17436 / LMG 22146 / PsJN) (Burkholderia phytofirmans): ydiU, Protein nucleotidyltransferase YdiU (B2T421; by sequence model)
- Paraburkholderia xenovorans (strain LB400): ydiU, Protein nucleotidyltransferase YdiU (Q13YZ6; by sequence model)
- Pectobacterium atrosepticum (strain SCRI 1043 / ATCC BAA-672) (Erwinia carotovora subsp. atroseptica): ydiU, Protein nucleotidyltransferase YdiU (Q6D646; by sequence model)
- Pectobacterium carotovorum subsp. carotovorum (strain PC1): ydiU, Protein nucleotidyltransferase YdiU (C6DKP3; by sequence model)
- Pelagibacter ubique (strain HTCC1062): ydiU, Protein nucleotidyltransferase YdiU (Q4FMU2; by sequence model)
- Photobacterium profundum (strain SS9): ydiU, Protein nucleotidyltransferase YdiU (Q6LQK3; by sequence model)
- Polaromonas sp. (strain JS666 / ATCC BAA-500): ydiU, Protein nucleotidyltransferase YdiU (Q12AE5; by sequence model)
- Pseudarthrobacter chlorophenolicus (strain ATCC 700700 / DSM 12829 / CIP 107037 / JCM 12360 / KCTC 9906 / NCIMB 13794 / A6) (Arthrobacter chlorophenolicus): ydiU, Protein nucleotidyltransferase YdiU (B8H9H0; by sequence model)
- Pseudoalteromonas atlantica (strain T6c / ATCC BAA-1087): ydiU, Protein nucleotidyltransferase YdiU (Q15NS9; by sequence model)
- Pseudoalteromonas translucida (strain TAC 125): ydiU, Protein nucleotidyltransferase YdiU (Q3IJ32; by sequence model)
- Pseudomonas aeruginosa (strain ATCC 15692 / DSM 22644 / CIP 104116 / JCM 14847 / LMG 12228 / 1C / PRS 101 / PAO1): ydiU, Protein nucleotidyltransferase YdiU (Q9HUE6; by sequence model)
- Pseudomonas aeruginosa (strain LESB58): ydiU, Protein nucleotidyltransferase YdiU (B7V3B6; by sequence model)
- Pseudomonas aeruginosa (strain UCBPP-PA14): ydiU, Protein nucleotidyltransferase YdiU (Q02EZ4; by sequence model)
- Pseudomonas entomophila (strain DSM 28517 / CCUG 61470 / CECT 7985 / L48): ydiU, Protein nucleotidyltransferase YdiU (Q1IG73; by sequence model)
- Pseudomonas fluorescens (strain ATCC BAA-477 / NRRL B-23932 / Pf-5): ydiU, Protein nucleotidyltransferase YdiU (Q4KJF3; by sequence model)
- Pseudomonas fluorescens (strain Pf0-1): ydiU, Protein nucleotidyltransferase YdiU (Q3KJ68; by sequence model)
- Pseudomonas fluorescens (strain SBW25): ydiU, Protein nucleotidyltransferase YdiU (C3KBV5; by sequence model)
- Pseudomonas paraeruginosa (strain DSM 24068 / PA7) (Pseudomonas aeruginosa (strain PA7)): ydiU, Protein nucleotidyltransferase YdiU (A6VDE4; by sequence model)
- Pseudomonas putida (strain ATCC 47054 / DSM 6125 / CFBP 8728 / NCIMB 11950 / KT2440): ydiU, Protein nucleotidyltransferase YdiU (Q88CW2; by sequence model)
- Pseudomonas putida (strain ATCC 700007 / DSM 6899 / JCM 31910 / BCRC 17059 / LMG 24140 / F1): ydiU, Protein nucleotidyltransferase YdiU (A5WAA1; by sequence model)
- Pseudomonas putida (strain GB-1): ydiU, Protein nucleotidyltransferase YdiU (B0KN22; by sequence model)
- Pseudomonas putida (strain W619): ydiU, Protein nucleotidyltransferase YdiU (B1J2K5; by sequence model)
- Pseudomonas savastanoi pv. phaseolicola (strain 1448A / Race 6) (Pseudomonas syringae pv. phaseolicola (strain 1448A / Race 6)): ydiU, Protein nucleotidyltransferase YdiU (Q48P81; by sequence model)
- Pseudomonas syringae pv. syringae (strain B728a): ydiU, Protein nucleotidyltransferase YdiU (Q4ZZ58; by sequence model)
- Pseudomonas syringae pv. tomato (strain ATCC BAA-871 / DC3000): ydiU, Protein nucleotidyltransferase YdiU (Q87VB1; by sequence model)
- Ralstonia nicotianae (strain ATCC BAA-1114 / GMI1000) (Ralstonia solanacearum): ydiU, Protein nucleotidyltransferase YdiU (Q8XYL0; by sequence model)
- Rhizobium etli (strain ATCC 51251 / DSM 11541 / JCM 21823 / NBRC 15573 / CFN 42): ydiU, Protein nucleotidyltransferase YdiU (Q2KAV8; by sequence model)
- Rhizobium etli (strain CIAT 652): ydiU, Protein nucleotidyltransferase YdiU (B3PTN1; by sequence model)
- Rhizobium johnstonii (strain DSM 114642 / LMG 32736 / 3841) (Rhizobium leguminosarum bv. viciae): ydiU, Protein nucleotidyltransferase YdiU (Q1MJK8; by sequence model)
- Rhizobium leguminosarum bv. trifolii (strain WSM2304): ydiU, Protein nucleotidyltransferase YdiU (B5ZUP2; by sequence model)
- Rhizobium meliloti (strain 1021) (Ensifer meliloti) (Sinorhizobium meliloti): ydiU, Protein nucleotidyltransferase YdiU (Q92RB2; by sequence model)
- Rhizobium rhizogenes (strain K84 / ATCC BAA-868) (Agrobacterium radiobacter): ydiU, Protein nucleotidyltransferase YdiU (B9JBH4; by sequence model)
- Rhodococcus jostii (strain RHA1): ydiU, Protein nucleotidyltransferase YdiU (Q0SJ74; by sequence model)
- Rhodopirellula baltica (strain DSM 10527 / NCIMB 13988 / SH1): ydiU, Protein nucleotidyltransferase YdiU (Q7UKT5; by sequence model)
- Rhodopseudomonas palustris (strain ATCC BAA-98 / CGA009): ydiU, Protein nucleotidyltransferase YdiU (Q6N5D5; by sequence model)
- Rhodopseudomonas palustris (strain BisB18): ydiU, Protein nucleotidyltransferase YdiU (Q215P8; by sequence model)
- Rhodopseudomonas palustris (strain BisB5): ydiU, Protein nucleotidyltransferase YdiU (Q135R4; by sequence model)
- Rhodopseudomonas palustris (strain HaA2): ydiU, Protein nucleotidyltransferase YdiU (Q2IX60; by sequence model)
- Rhodopseudomonas palustris (strain TIE-1): ydiU, Protein nucleotidyltransferase YdiU (B3Q9Q2; by sequence model)
- Roseobacter denitrificans (strain ATCC 33942 / OCh 114) (Erythrobacter sp. (strain OCh 114)) (Roseobacter denitrificans): ydiU, Protein nucleotidyltransferase YdiU (Q164E9; by sequence model)
- Ruegeria pomeroyi (strain ATCC 700808 / DSM 15171 / DSS-3) (Silicibacter pomeroyi): ydiU, Protein nucleotidyltransferase YdiU (Q5LQK9; by sequence model)
- Ruegeria sp. (strain TM1040) (Silicibacter sp.): ydiU, Protein nucleotidyltransferase YdiU (Q1GI57; by sequence model)
- Saccharophagus degradans (strain 2-40 / ATCC 43961 / DSM 17024): ydiU, Protein nucleotidyltransferase YdiU (Q21HQ5; by sequence model)
- Salmonella agona (strain SL483): ydiU, Protein nucleotidyltransferase YdiU (B5F7F0; by sequence model)
- Salmonella arizonae (strain ATCC BAA-731 / CDC346-86 / RSK2980): ydiU, Protein nucleotidyltransferase YdiU (A9MEQ9; by sequence model)
- Salmonella choleraesuis (strain SC-B67): ydiU, Protein nucleotidyltransferase YdiU (Q57PU1; by sequence model)
- Salmonella dublin (strain CT_02021853): ydiU, Protein nucleotidyltransferase YdiU (B5FJ96; by sequence model)
- Salmonella enteritidis PT4 (strain P125109): ydiU, Protein nucleotidyltransferase YdiU (B5QVV6; by sequence model)
- Salmonella heidelberg (strain SL476): ydiU, Protein nucleotidyltransferase YdiU (B4TGI2; by sequence model)
- Salmonella newport (strain SL254): ydiU, Protein nucleotidyltransferase YdiU (B4T4P0; by sequence model)
- Salmonella paratyphi A (strain AKU_12601): ydiU, Protein nucleotidyltransferase YdiU (B5BA30; by sequence model)
- Salmonella paratyphi A (strain ATCC 9150 / SARB42): ydiU, Protein nucleotidyltransferase YdiU (Q5PH84; by sequence model)
- Salmonella paratyphi B (strain ATCC BAA-1250 / SPB7): ydiU, Protein nucleotidyltransferase YdiU (A9N229; by sequence model)
- Salmonella paratyphi C (strain RKS4594): ydiU, Protein nucleotidyltransferase YdiU (C0Q635; by sequence model)
- Salmonella schwarzengrund (strain CVM19633): ydiU, Protein nucleotidyltransferase YdiU (B4TUG2; by sequence model)
- Salmonella typhi: ydiU, Protein nucleotidyltransferase YdiU (Q8Z6I8; by sequence model)
- Shewanella baltica (strain OS155 / ATCC BAA-1091): ydiU, Protein nucleotidyltransferase YdiU (A3D9W6; by sequence model)
- Shewanella baltica (strain OS185): ydiU, Protein nucleotidyltransferase YdiU (A6WTL7; by sequence model)
- Shewanella baltica (strain OS195): ydiU, Protein nucleotidyltransferase YdiU (A9L650; by sequence model)
- Shewanella baltica (strain OS223): ydiU, Protein nucleotidyltransferase YdiU (B8E8D7; by sequence model)
- Shewanella denitrificans (strain OS217 / ATCC BAA-1090 / DSM 15013): ydiU, Protein nucleotidyltransferase YdiU (Q12JH7; by sequence model)
- Shewanella frigidimarina (strain NCIMB 400): ydiU, Protein nucleotidyltransferase YdiU (Q088P6; by sequence model)
- Shewanella halifaxensis (strain HAW-EB4): ydiU, Protein nucleotidyltransferase YdiU (B0TKD7; by sequence model)
- Shewanella loihica (strain ATCC BAA-1088 / PV-4): ydiU, Protein nucleotidyltransferase YdiU (A3Q9I6; by sequence model)
- Shewanella oneidensis (strain ATCC 700550 / JCM 31522 / CIP 106686 / LMG 19005 / NCIMB 14063 / MR-1): ydiU, Protein nucleotidyltransferase YdiU (Q8EJX6; by sequence model)
- Shewanella pealeana (strain ATCC 700345 / ANG-SQ1): ydiU, Protein nucleotidyltransferase YdiU (A8GZ99; by sequence model)
- Shewanella putrefaciens (strain CN-32 / ATCC BAA-453): ydiU, Protein nucleotidyltransferase YdiU (A4YBN4; by sequence model)
- Shewanella sp. (strain ANA-3): ydiU, Protein nucleotidyltransferase YdiU (A0L1Z0; by sequence model)
- Shewanella sp. (strain MR-4): ydiU, Protein nucleotidyltransferase YdiU (Q0HE08; by sequence model)
- Shewanella sp. (strain MR-7): ydiU, Protein nucleotidyltransferase YdiU (Q0I001; by sequence model)
- Shewanella sp. (strain W3-18-1): ydiU, Protein nucleotidyltransferase YdiU (A1RPL0; by sequence model)
- Shigella boydii serotype 18 (strain CDC 3083-94 / BS512): ydiU, Protein nucleotidyltransferase YdiU (B2U355; by sequence model)
- Shigella boydii serotype 4 (strain Sb227): ydiU, Protein nucleotidyltransferase YdiU (Q321G3; by sequence model)
- Shigella flexneri: ydiU, Protein nucleotidyltransferase YdiU (Q83L33; by sequence model)
- Shigella sonnei (strain Ss046): ydiU, Protein nucleotidyltransferase YdiU (Q3Z253; by sequence model)
- Shouchella clausii (strain KSM-K16) (Alkalihalobacillus clausii): ydiU, Protein nucleotidyltransferase YdiU (Q5WIY8; by sequence model)
- Sphingopyxis alaskensis (strain DSM 13593 / LMG 18877 / RB2256) (Sphingomonas alaskensis): ydiU, Protein nucleotidyltransferase YdiU (Q1GSU5; by sequence model)
- Stutzerimonas stutzeri (strain A1501) (Pseudomonas stutzeri): ydiU, Protein nucleotidyltransferase YdiU (A4VRA3; by sequence model)
- Synechococcus elongatus (strain ATCC 33912 / PCC 7942 / FACHB-805) (Anacystis nidulans R2): ydiU, Protein nucleotidyltransferase YdiU (Q8KPU0; by sequence model)
- Synechococcus sp. (strain ATCC 27144 / PCC 6301 / SAUG 1402/1) (Anacystis nidulans): ydiU, Protein nucleotidyltransferase YdiU (Q5N636; by sequence model)
- Synechocystis sp. (strain ATCC 27184 / PCC 6803 / Kazusa): ydiU, Protein nucleotidyltransferase YdiU (P73436; by sequence model)
- Syntrophotalea carbinolica (strain DSM 2380 / NBRC 103641 / GraBd1) (Pelobacter carbinolicus): ydiU, Protein nucleotidyltransferase YdiU (Q3A7T7; by sequence model)
- Teredinibacter turnerae (strain ATCC 39867 / T7901): ydiU, Protein nucleotidyltransferase YdiU (C5BUK5; by sequence model)
- Thermosynechococcus vestitus (strain NIES-2133 / IAM M-273 / BP-1): ydiU, Protein nucleotidyltransferase YdiU (Q8DIF6; by sequence model)
- Thioalkalivibrio sulfidiphilus (strain HL-EbGR7): ydiU, Protein nucleotidyltransferase YdiU (B8GQ83; by sequence model)
- Thiobacillus denitrificans (strain ATCC 25259 / T1): ydiU, Protein nucleotidyltransferase YdiU (Q3SEY2; by sequence model)
- Tolumonas auensis (strain DSM 9187 / NBRC 110442 / TA 4): ydiU, Protein nucleotidyltransferase YdiU (C4LAV8; by sequence model)
- Trichodesmium erythraeum (strain IMS101): ydiU, Protein nucleotidyltransferase YdiU (Q115Q9; by sequence model)
- Trichormus variabilis (strain ATCC 29413 / PCC 7937) (Anabaena variabilis): ydiU, Protein nucleotidyltransferase YdiU (Q3MED4; by sequence model)
- Variovorax paradoxus (strain S110): ydiU, Protein nucleotidyltransferase YdiU (C5CNS8; by sequence model)
- Vibrio atlanticus (strain LGP32) (Vibrio splendidus (strain Mel32)): ydiU, Protein nucleotidyltransferase YdiU (B7VL54; by sequence model)
- Vibrio campbellii (strain ATCC BAA-1116): ydiU, Protein nucleotidyltransferase YdiU (A7MV92; by sequence model)
- Vibrio cholerae serotype O1 (strain ATCC 39315 / El Tor Inaba N16961): ydiU, Protein nucleotidyltransferase YdiU (Q9KQR7; by sequence model)
- Vibrio parahaemolyticus serotype O3:K6 (strain RIMD 2210633): ydiU, Protein nucleotidyltransferase YdiU (Q87R88; by sequence model)
- Vibrio vulnificus (strain CMCP6): ydiU, Protein nucleotidyltransferase YdiU (Q8DG12; by sequence model)
- Vibrio vulnificus (strain YJ016): ydiU, Protein nucleotidyltransferase YdiU (Q7MMI2; by sequence model)
- Xanthomonas campestris pv. campestris (strain ATCC 33913 / DSM 3586 / NCPPB 528 / LMG 568 / P 25): ydiU, Protein nucleotidyltransferase YdiU (Q8P8F8; by sequence model)
- Xanthomonas campestris pv. campestris (strain B100): ydiU, Protein nucleotidyltransferase YdiU (B0RS12; by sequence model)
- Xanthomonas citri pv. citri (strain 306): ydiU, Protein nucleotidyltransferase YdiU (Q8PJY5; by sequence model)
- Xanthomonas euvesicatoria pv. vesicatoria (strain 85-10) (Xanthomonas campestris pv. vesicatoria): ydiU, Protein nucleotidyltransferase YdiU (Q3BSE3; by sequence model)
- Xanthomonas oryzae pv. oryzae (strain KACC10331 / KXO85): ydiU, Protein nucleotidyltransferase YdiU (Q5GZ99; by sequence model)
- Xanthomonas oryzae pv. oryzae (strain MAFF 311018): ydiU, Protein nucleotidyltransferase YdiU (Q2P2A9; by sequence model)
- Xanthomonas oryzae pv. oryzae (strain PXO99A): ydiU, Protein nucleotidyltransferase YdiU (B2SHR2; by sequence model)
- Xylella fastidiosa (strain 9a5c): ydiU, Protein nucleotidyltransferase YdiU (Q9PA99; by sequence model)
- Xylella fastidiosa (strain Temecula1 / ATCC 700964): ydiU, Protein nucleotidyltransferase YdiU (Q87A39; by sequence model)
- Yersinia pestis (strain Pestoides F): ydiU, Protein nucleotidyltransferase YdiU (A4TIN1; by sequence model)
- Yersinia pseudotuberculosis serotype I (strain IP32953): ydiU, Protein nucleotidyltransferase YdiU (Q66A11; by sequence model)
- Yersinia pseudotuberculosis serotype IB (strain PB1/+): ydiU, Protein nucleotidyltransferase YdiU (B2K5K6; by sequence model)
- Yersinia pseudotuberculosis serotype O:1b (strain IP 31758): ydiU, Protein nucleotidyltransferase YdiU (A7FHI1; by sequence model)
- Yersinia pseudotuberculosis serotype O:3 (strain YPIII): ydiU, Protein nucleotidyltransferase YdiU (B1JJ37; by sequence model)

Literature: PMID:22504181
